Curated chemical-gene interactions, Comparative Toxicogenomics Database
Organism: Homo sapiens

Effects on cell and tissue processes:
- the compound inhibits the reaction [EFHD2 gene mutant form results in increased behavioral response to ethanol] (PMID 28397836)
- the compound inhibits the reaction [[EFHD2 gene mutant form results in increased behavioral response to ethanol] which results in increased drinking behavior] (PMID 28397836)
- the compound inhibits the reaction [EFHD2 gene mutant form results in increased exploration behavior] (PMID 28397836)

Compound: beta-carboline-3-carboxylic acid ethyl ester (MeSH C024915)
